1,2-Diacyl-sn-glycerol (1-hexadecanoyl,2-(11Z)-octadecenoyl, 16:0/18:1(11Z)) (cpd30061) in ModelSEED biochemistry

Formed in:
- H2O + 1-hexadecanoyl,2-(11Z)-octadecenoyl-sn-glycerol 3-phosphate <=> Phosphate + 1,2-Diacyl-sn-glycerol (1-hexadecanoyl,2-(11Z)-octadecenoyl, 16:0/18:1(11Z)) (rxn34995)
- H2O + Triacylglycerol (16:0/18:1(11Z)/16:0) <=> H+ + Palmitate + 1,2-Diacyl-sn-glycerol (1-hexadecanoyl,2-(11Z)-octadecenoyl, 16:0/18:1(11Z)) (rxn35093)
- H2O + Triacylglycerol (16:0/18:1(11Z)/18:0) <=> H+ + ocdca + 1,2-Diacyl-sn-glycerol (1-hexadecanoyl,2-(11Z)-octadecenoyl, 16:0/18:1(11Z)) (rxn35094)
- H2O + Triacylglycerol (16:0/18:1(11Z)/18:1(11Z)) <=> H+ + octadecenoate + 1,2-Diacyl-sn-glycerol (1-hexadecanoyl,2-(11Z)-octadecenoyl, 16:0/18:1(11Z)) (rxn35095)
- H2O + Triacylglycerol (16:0/18:1(11Z)/18:1(9Z)) <=> H+ + 1,2-Diacyl-sn-glycerol (1-hexadecanoyl,2-(11Z)-octadecenoyl, 16:0/18:1(11Z)) + octadecenoate (18:1(9Z)) (rxn35096)
- H2O + Triacylglycerol (16:0/18:1(11Z)/18:3(5Z,9Z,12Z)) <=> H+ + 1,2-Diacyl-sn-glycerol (1-hexadecanoyl,2-(11Z)-octadecenoyl, 16:0/18:1(11Z)) + pinolenic acid (18:3(5Z,9Z,12Z)) (rxn35097)
- H2O + Triacylglycerol (16:0/18:1(11Z)/18:4(5Z,9Z,12Z,15Z)) <=> 1,2-Diacyl-sn-glycerol (1-hexadecanoyl,2-(11Z)-octadecenoyl, 16:0/18:1(11Z)) + coniferonic acid (18:4(5Z,9Z,12Z,15Z)) (rxn35098)
Consumed in:
- Palmitoyl-CoA + 1,2-Diacyl-sn-glycerol (1-hexadecanoyl,2-(11Z)-octadecenoyl, 16:0/18:1(11Z)) <=> CoA + Triacylglycerol (16:0/18:1(11Z)/16:0) (rxn34799)
- octadecanoyl-CoA + 1,2-Diacyl-sn-glycerol (1-hexadecanoyl,2-(11Z)-octadecenoyl, 16:0/18:1(11Z)) <=> CoA + Triacylglycerol (16:0/18:1(11Z)/18:0) (rxn34800)
- 1,2-Diacyl-sn-glycerol (1-hexadecanoyl,2-(11Z)-octadecenoyl, 16:0/18:1(11Z)) + (11Z)-octadecenoyl-coa <=> CoA + Triacylglycerol (16:0/18:1(11Z)/18:1(11Z)) (rxn34801)
- Oleoyl-CoA + 1,2-Diacyl-sn-glycerol (1-hexadecanoyl,2-(11Z)-octadecenoyl, 16:0/18:1(11Z)) <=> CoA + Triacylglycerol (16:0/18:1(11Z)/18:1(9Z)) (rxn34802)
- 1,2-Diacyl-sn-glycerol (1-hexadecanoyl,2-(11Z)-octadecenoyl, 16:0/18:1(11Z)) + pinolenyl-coa <=> CoA + Triacylglycerol (16:0/18:1(11Z)/18:3(5Z,9Z,12Z)) (rxn34803)
- 1,2-Diacyl-sn-glycerol (1-hexadecanoyl,2-(11Z)-octadecenoyl, 16:0/18:1(11Z)) + coniferonyl-coa <=> CoA + Triacylglycerol (16:0/18:1(11Z)/18:4(5Z,9Z,12Z,15Z)) (rxn34804)
- S-Adenosyl-L-methionine + 1,2-Diacyl-sn-glycerol (1-hexadecanoyl,2-(11Z)-octadecenoyl, 16:0/18:1(11Z)) <=> H+ + 5-Methylthioadenosine + diacylglycerolhomoserine (16:0/18:1(11Z)) (rxn34841)
- H2O + 1,2-Diacyl-sn-glycerol (1-hexadecanoyl,2-(11Z)-octadecenoyl, 16:0/18:1(11Z)) <=> H+ + octadecenoate + 1-monoacylglycerol (16:0) (rxn34869)
- ATP + 1,2-Diacyl-sn-glycerol (1-hexadecanoyl,2-(11Z)-octadecenoyl, 16:0/18:1(11Z)) <=> ADP + H+ + 1-hexadecanoyl,2-(11Z)-octadecenoyl-sn-glycerol 3-phosphate (rxn34876)
- 1,2-Diacyl-sn-glycerol (1-hexadecanoyl,2-(11Z)-octadecenoyl, 16:0/18:1(11Z)) + 1-(11Z)-octadecenoyl,2-hexadecanoyl-sn-glycerol 3-phosphate <=> 1-octadec-11-enoyl-sn-glycerol 3-phosphate + Triacylglycerol (16:0/18:1(11Z)/16:0) (rxn35021)
- 1,2-Diacyl-sn-glycerol (1-hexadecanoyl,2-(11Z)-octadecenoyl, 16:0/18:1(11Z)) + 1-(9Z)-octadecenoyl,2-hexadecanoyl-sn-glycerol 3-phosphate <=> 1-octadec-9-enoyl-sn-glycerol 3-phosphate + Triacylglycerol (16:0/18:1(11Z)/16:0) (rxn35022)
- 1,2-Diacyl-sn-glycerol (1-hexadecanoyl,2-(11Z)-octadecenoyl, 16:0/18:1(11Z)) + 1-hexadecanoyl,2-(11Z)-octadecenoyl-sn-glycerol 3-phosphate <=> 1-hexadecanoyl-sn-glycerol 3-phosphate + Triacylglycerol (16:0/18:1(11Z)/18:1(11Z)) (rxn35023)
- 1,2-Diacyl-sn-glycerol (1-hexadecanoyl,2-(11Z)-octadecenoyl, 16:0/18:1(11Z)) + 1-(11Z)-octadecenoyl,2-(11Z)-octadecenoyl-sn-glycerol 3-phosphate <=> 1-octadec-11-enoyl-sn-glycerol 3-phosphate + Triacylglycerol (16:0/18:1(11Z)/18:1(11Z)) (rxn35024)
- 1,2-Diacyl-sn-glycerol (1-hexadecanoyl,2-(11Z)-octadecenoyl, 16:0/18:1(11Z)) + 1-(9Z)-octadecenoyl,2-(11Z)-octadecenoyl-sn-glycerol 3-phosphate <=> 1-octadec-9-enoyl-sn-glycerol 3-phosphate + Triacylglycerol (16:0/18:1(11Z)/18:1(11Z)) (rxn35025)
- 1-Hexadecanoyl-2-(9Z-octadecenoyl)-sn-glycero-3-phosphate + 1,2-Diacyl-sn-glycerol (1-hexadecanoyl,2-(11Z)-octadecenoyl, 16:0/18:1(11Z)) <=> 1-hexadecanoyl-sn-glycerol 3-phosphate + Triacylglycerol (16:0/18:1(11Z)/18:1(9Z)) (rxn35026)
- 1,2-Diacyl-sn-glycerol (1-hexadecanoyl,2-(11Z)-octadecenoyl, 16:0/18:1(11Z)) + 1-octadecanoyl,2-(9Z)-octadecenoyl-sn-glycerol 3-phosphate <=> 1-octadecanoyl-sn-glycerol 3-phosphate + Triacylglycerol (16:0/18:1(11Z)/18:1(9Z)) (rxn35027)
- 1,2-Diacyl-sn-glycerol (1-hexadecanoyl,2-(11Z)-octadecenoyl, 16:0/18:1(11Z)) + 1-(11Z)-octadecenoyl,2-(9Z)-octadecenoyl-sn-glycerol 3-phosphate <=> 1-octadec-11-enoyl-sn-glycerol 3-phosphate + Triacylglycerol (16:0/18:1(11Z)/18:1(9Z)) (rxn35028)
- 1,2-Diacyl-sn-glycerol (1-hexadecanoyl,2-(11Z)-octadecenoyl, 16:0/18:1(11Z)) + 1,2-di-(9Z)-octadecenoyl-sn-glycerol 3-phosphate <=> 1-octadec-9-enoyl-sn-glycerol 3-phosphate + Triacylglycerol (16:0/18:1(11Z)/18:1(9Z)) (rxn35029)